PCCB (Homo sapiens): relations recorded in PathBank
The pairs below are inferred automatically from reactions and complexes. Any citations are for those, not for the pair itself.

PCCB catalyses a step that follows the step catalysed by CA1; CRAT [PMID 3460076, 3759988, 8188292, 11257506]; HADHA; HADHB [PMID 3460076, 7639525, 8188292, 8434582, 9469587, 9819701 and 1 more].
PCCB catalyses a step that precedes the step catalysed by AK3; CPOX; ITPK1; MDH1; NME6; PIK3CA; UQCR11.